Putative ATP-dependent RNA helicase DHX30 (gene DHX30, UniProt Q7L2E3, HMDBP11696, locus 3p21.31); also called DEAH box protein 30

Organism: Homo sapiens
EC: 3.6.4.13
Specific function: Required for optimal function of the zinc-finger antiviral protein ZC3HAV1 (By similarity). Associates with mitochondrial DNA.

Associated metabolites:
Adenosine triphosphate; Water; ADP; Phosphate

Gene Ontology:
Cellular component: mitochondrial nucleoid
Molecular function: RNA binding; chromatin binding; ATP-dependent helicase activity; ATP binding